Oxprenolol
Homo sapiens, Comparative Toxicogenomics Database, MeSH D010096

Oxprenolol results in decreased expression of protein:
- AVP (PMID 6367368)

Oxprenolol results in decreased activity of protein:
- REN (PMID 6173514)

Interactions in context:
- Oxprenolol inhibits the reaction [[CGP 12177 binds to ADRB1 protein] which results in increased abundance of Cyclic AMP] (PMID 15060759)
- [Oxprenolol binds to ADRB2 protein] which results in increased abundance of Cyclic AMP (PMID 17925438)
- [Oxprenolol binds to ADRB2 protein] which results in increased phosphorylation of MAPK1 protein (PMID 17925438)
- [Oxprenolol binds to ADRB2 protein] which results in increased phosphorylation of MAPK3 protein (PMID 17925438)
- Oxprenolol binds to and results in increased activity of ADRB3 protein (PMID 1682311)
- [Oxprenolol co-treated with Indomethacin] results in decreased activity of REN protein (PMID 7049707)

Effects on cell and tissue processes:
- Oxprenolol results in increased cardiac muscle contraction, in Heart (PMID 786674)
- Indomethacin inhibits the reaction [Oxprenolol results in decreased regulation of blood pressure], in Cardiovascular System (PMID 7049707)
- Oxprenolol results in decreased regulation of blood pressure, in Cardiovascular System (PMID 7049707)
- Oxprenolol results in decreased regulation of blood pressure, in Blood Vessels (PMID 10124, 3519237, 6344036)
- Sulfinpyrazone inhibits the reaction [Oxprenolol results in decreased regulation of blood pressure], in Blood Vessels (PMID 3519237)
- Oxprenolol results in decreased regulation of heart rate, in Heart (PMID 10124, 12713, 1582188)
